# Guanine nucleotide-binding protein subunit alpha-15 (gene GNA15, UniProt P30679, HMDBP11511, locus 19p13.3); also called G alpha-15, G alpha-16, G-protein subunit alpha-15, G-protein subunit alpha-16, Guanine nucleotide-binding protein subunit alpha-16

Organism: Homo sapiens
General function: Involved in signal transducer activity
Specific function: Guanine nucleotide-binding proteins (G proteins) are involved as modulators or transducers in various transmembrane signaling systems
Domains: G-alpha (PF00503)

## Associated metabolites
Guanosine triphosphate; Guanosine diphosphate; Guanosine monophosphate

## Gene Ontology
Function: guanyl nucleotide binding; guanyl ribonucleotide binding; gtp binding; purine nucleotide binding; signal transducer activity; molecular transducer activity; binding; nucleotide binding
Process: protein amino acid adp-ribosylation; post-translational protein modification; g-protein coupled receptor protein signaling pathway; cell surface receptor linked signaling pathway; signaling pathway; signaling; protein modification process; macromolecule modification; macromolecule metabolic process; signal transduction; regulation of cellular process; regulation of biological process; biological regulation; metabolic process

## References
PMID 15489334, PMID 15057824, PMID 1905813